# T-box(Gly) regulon

Organism: Lactococcus lactis subsp. lactis Il1403
Source: RegPrecise 3
Regulator type: RNA regulatory element
Size: 3 genes in 1 operons
Method: comparative genomics reconstruction; positions are relative to the first gene's start codon

Regulated operons:
Operon glyQ-glyS-ylaC
  Element: ATAAAGGTGGAACCG... at -102 (score 19.9)
  glyQ (L101560): Glycyl-tRNA synthetase alpha chain (EC 6.1.1.14)
  glyS (L0360): Glycyl-tRNA synthetase beta chain (EC 6.1.1.14)
  ylaC (L104681): hypothetical protein

Biological process: Amino acid metabolism
Effector: Gly-tRNA
Regulator family: RF00230
Regulog: T-box(Gly) - Streptococcaceae
